Organism: Homo sapiens
Source: UniProt tissue, tissue

Members (3):
- AKT1, CLDN7, TNK2

Category: Invasive ductal carcinoma (IDC)